Automatic matches of the figure's words to Homo sapiens gene names (unchecked): BRD4, ZHX2, ARAF, BRAF, RAF1, EPHB1, KCNH8, PSMA1, PSMA2, PSMA3, PSMA4, PSMA5, PSMA6, PSMA7, PSMA8, PSMB1, PSMB10, PSMB2, PSMB3, PSMB4, PSMB5, PSMB6, PSMB7, PSMB8, PSMB9, PSMC1, PSMC2, PSMC3, PSMC4, PSMC5, PSMC6, PSMD1, PSMD10, PSMD11, PSMD12, PSMD13, PSMD14, PSMD2, PSMD3, PSMD4, PSMD5, PSMD6, PSMD7, PSMD8, PSMD9, PSME1, PSME2, PSME3, PSMF1, SEM1, USP5, MAPK1, MAPK3

Caption: Schematic illustration of GSH activated RGD-PEG-MZ1 for the treatment of cardiac fibrosis by suppress MAPK signaling pathway
Paper: Design of RGD-functionalized GSH-responsive pegylated polymeric protacs for selective BRD4 degradation and EndMT-driven cardiac fibrosis inhibition. Tao Bi, et al. J Nanobiotechnology. 2026;24(NA). PMC12933928, S1
Pathway figure: Design of RGD-functionalized GSH-responsive pegylated polymeric protacs for selective BRD4 degradation and EndMT-driven cardiac fibrosis inhibition
